EIF3I (Homo sapiens): relations recorded in Comparative Toxicogenomics Database
Gene-to-gene relations here were derived automatically, often by joining two papers through a shared chemical. They need not mean that one gene acts on the other.

EIF3I has its expression controlled by FGF2 [PMID 37664457]; NAT10 [PMID 35877022].
EIF3I has its state changed by AQP7 [PMID 11972053, 32406909]; AQP9 [PMID 11972053, 19341753, 32406909]; AS3MT [PMID 28537708, 32406909]; CTSL [PMID 23968587, 32406909]; GSTO1 [PMID 16930657, 32406909]; PNP [PMID 12928150, 19248796, 32406909]; SLCO1B1 [PMID 16479312, 32406909].
EIF3I is affected by 4,4'-sulfonyldiphenol [PMID 34186270]; Arsenic Trioxide [PMID 19364129]; Bisphenol B [PMID 34186270]; CD437 [PMID 12958071]; Delta(9)-tetrahydrocannabinol [PMID 18454173]; Lactic Acid [PMID 30851411]; all-trans-retinoic acid [PMID 33167477]; arsenite(3-) [PMID 32406909]; atrazine [PMID 22378314]; benzo[a]pyrene [PMID 27901495]; bisphenol A [PMID 26063408, 29275510, 32145629, 33296240, 34186270]; cadmium atom [PMID 35301059]; copper(II) sulfate [PMID 19549813]; cyclosporin A [PMID 20106945, 25562108]; ivermectin [PMID 32959892]; sodium arsenite [PMID 30528433]; sunitinib [PMID 31533062]; tanespimycin [PMID 31370342]; thapsigargin [PMID 21692457]; valproic acid [PMID 23179753].
EIF3I is in a complex with G3BP1.